A compound

Properties
- Formula: C6H13O9P
- Exact mass: 260.0297
- Mol weight: 260.14

Reactions
- alpha-D-Hexose 1-phosphate <=> this compound (R03319, EC 5.4.2.2)

Name of this compound: alpha-D-Hexose 6-phosphate
KEGG compound C03735

Cross-references
- PubChem: 6498
- ChEBI: 178383
- NIKKAJI: J2.747.736D
